# Nigerose
KEGG glycan G00634
Also called: (Glc)2

Properties
Mass: 342.3
Composition: (Glc)2

Cross-references
CCSD
:
3041
3162
4719
4720
4723
17445
23552
31435
32477
41631
41677
41703
42176
42321
46684
47675
GlyTouCan:
G56660NC
JCGGDB:
JCGG-STR008193
